GAR1: pathway-derived functional interactions
Reactome functional interaction network. Organism: Homo sapiens.

GAR1 is acted on by [activation] ANKRD28, PPP6C, PPP6R3, RUVBL1, RUVBL2.
GAR1 is acted on by [catalysis] PIF1.
GAR1 is functionally linked, without direction, to [same complex, shared input] ACD, DKC1, NHP2, NOP10, POT1, RTEL1, TERF1, TERF2, TERF2IP, TERT, TINF2, WRAP53.
GAR1 is inhibited by (-) [inhibition] CDK2.